Organism: Homo sapiens

Steps, following the curated links (steps without a link are placed after those that make their inputs):

(1) PP2A complex dephosphorylates pPFKFB1
Equation: p-PFKFB1 dimer + 2 H2O => PFKFB1 dimer + 2 Pi
Compartment: cytosol
Enzyme or catalyst: PP2A-ABdeltaC complex, protein serine/threonine phosphatase activity (active unit: PP2A-catalytic subunit C) (EC 3.1.3.16)
Positive regulators: XY5P
Cytosolic PP2A-ABdeltaC complex, activated by xylulose 5-phosphate (XYL5P), dephosphorylates p-PFKFB1 (Veech 2003).
Where:
  p-PFKFB1 dimer = complex of 2 p-S33-PFKFB1
  p-S33-PFKFB1: with O-phospho-L-serine at 33
  PFKFB1 dimer = complex of 2 PFKFB1
  PP2A-ABdeltaC complex = complex of PP2A-catalytic subunit C, PP2A-subunit A, PPP2R5D
  PP2A-catalytic subunit C = any of PPP2CA, PPP2CB
  PP2A-subunit A = any of PPP2R1A, PPP2R1B
  XY5P = D-xylulose 5-phosphate(2-)
References, PMID: 12721358
Leads to: step 3

(2) PKA tetramer:cAMP phosphorylates PF2K-Pase
Equation: PFKFB1 dimer + 2 ATP => 2 ADP + p-PFKFB1 dimer + 2 H+
Compartment: cytosol
Enzyme or catalyst: PRKACA,PRKACB,PRKACG, cAMP-dependent protein kinase activity (active unit: PRKACA,PRKACB,PRKACG) (EC 2.7.11.11)
Activated PKA (protein kinase A) phosphorylates serine 36 of the bifunctional 6-Phosphofructo-2-kinase /Fructose-2,6-bisphosphatase (PFKFB1) enzyme. This phosphorylation inhibits the enzyme's phosphofructokinase (PFK-2) activity while activating its phosphatase activity. As a result, cytosolic levels of Fructose-2,6-bisphosphate (F-2,6-P2) are reduced. F-2,6-P2 in turn is a key positive regulator of the committed step of glycolysis, so the net effect of this phosphorylation event is a reduced rate of glycolysis.
Where:
  PRKACA,PRKACB,PRKACG = any of PRKACA, PRKACB, PRKACG
References, PMID: 6281764
Follows, from another pathway: cAMP induces dissociation of inactive PKA tetramers
Leads to: step 3

(3) PFKFKB dimer phosphorylates Fru(6)P
Equation: Fru(6)P + ATP => D-Fructose 2,6-bisphosphate + ADP + H+
Compartment: cytosol
Enzyme or catalyst: PFKFB dimers, 6-phosphofructo-2-kinase activity (active unit: PFKFB monomers) (EC 2.7.1.105)
Positive regulators: D-Fructose 2,6-bisphosphate
The 6-phosphofructo-2-kinase activity of cytosolic PFKFB (6-phosphofructo-2-kinase/fructose-2,6-biphosphatase) homodimer catalyzes the reaction of fructose 6-phosphate and ATP to form fructose 2,6-bisphosphate and ADP (Pilkis et al. 1988). Fructose 2,6-bisphosphate is not itself on the pathway of glycolysis. Rather, it acts as a positive allosteric effector of phosphofructokinase 1, greatly increasing the rate of synthesis of fructose 1,6-bisphosphate and hence the overall rate of glycolysis. The conversion of PFKFB between its dephosphorylated form, which catalyzes the synthesis of fructose 2,6-bisphosphate as described here, and its phosphorylated form, which catalyzes the hydrolysis of fructose 2,6-bisphosphate to fructose 6-phosphate and orthophosphate plays a central role in the short-term regulation of glycolysis (Pilkis et al. 1995).
Four isoforms of PFKFB protein encoded by four different genes exhibit tissue-specific expression patterns. PFKFB1 is expressed in the liver (Algaier and Uyeda 1988), PFKFB2 is expressed in the heart (Hirata et al. 1998), PFKFB3 is ubiquitously expressed (Manes and el-Maghrabi 2005), and PFKFB4, originally described as a testis-specific gene product (Manzano et al. 1999), may also be expressed in several kinds of tumors.
Where:
  Fru(6)P = beta-D-fructofuranose 6-phosphate(2-)
  D-Fructose 2,6-bisphosphate = beta-D-fructofuranose 2,6-bisphosphate(4-)
  PFKFB dimers = any of PFKFB1 dimer, PFKFB2 dimer, PFKFB3 dimer, PFKFB4 dimer
  PFKFB2 dimer = complex of 2 PFKFB2
  PFKFB3 dimer = complex of 2 PFKFB3
  PFKFB4 dimer = complex of 2 PFKFB4
References, PMID: 9464277, 15896703, 7574501, 2837207, 10095107, 3052289
Follows, from another pathway: GPI dimer isomerizes G6P

(4) PFKFKB dimer dephosphorylates fructose 2,6-bisphosphate
Equation: D-Fructose 2,6-bisphosphate + H2O => Fru(6)P + Pi
Compartment: cytosol
Enzyme or catalyst: p-PFKFB1 dimer, fructose-2,6-bisphosphate 2-phosphatase activity (EC 3.1.3.46)
The fructose 2,6-bisphosphatase activity of cytosolic phosphofructokinase 2/fructose-2,6-bisphosphatase catalyzes the hydrolysis of fructose 2,6 bisphosphate to form fructose 6-phosphate. Fructose 2,6 bisphosphate is a key allosteric regulator of PFK1. In its absence the activity of PFK1 is reduced while fructose 1,6-bisphosphatase is activated, thus inhibiting glycolysis and favoring gluconeogenesis (Pilkis et al. 1995).
References, PMID: 7574501

Participating genes (12): PFKFB1, PFKFB2, PFKFB3, PFKFB4, PPP2CA, PPP2CB, PPP2R1A, PPP2R1B, PPP2R5D, PRKACA, PRKACB, PRKACG

Name of the pathway: Regulation of glycolysis by fructose 2,6-bisphosphate metabolism
Reactome R-HSA-9634600; GO: obsolete regulation of glycolytic process through fructose-6-phosphate (GO:1904538)

Part of: Glycolysis

The committed step of glycolysis is the phosphorylation of D-fructose 6-phosphate (Fru(6)P) to form D-fructose 1,6-bisphosphate, catalyzed by phosphofructokinase 1 (PFK) tetramer. PFK can be allosterically activated by D-fructose 2,6-bisphosphate whose levels are increased in response to insulin signaling and decreased in response to glucagon signaling, through the reactions annotated here (Pilkis et al. 1995).
References, PMID: 7574501